EC 3.4.24.87: ADAMTS13 endopeptidase (BRENDA) (part 8 of 10)
Reaction: The enzyme cleaves the von Willebrand factor at bond Tyr842-/-Met843 within the A2 domain
Cloning in Homo sapiens: gene ADAMTS13, location of chromosome 9q34 [Chung 2002]; transient expression in HEK293 cells [Plaimauer 2002]; transient expression of wild-type and mutants in HeLa cells as FLAG-tagged proteins [Soejima 2003]; expression of a series of partial deletions in the A2 domain flanked with N- and C-terminal tags in Escherichia coli [Kokame 2003]; DNA sequence determination of natural genetic variants, heterozygous polymorphism at Tyr/Cys1584 and other, overview [Bowen 2003]; DNA sequence determination and analysis [Zheng 2001]; transient expression of C-terminally tagged enzyme in COS-7 cells or expression in a Sf9 cells/baculovirus expression system, tagged with His6 or V5 epitopes [Zheng 2003]; transient expression in HeLa cells, in HepG2 cells, in RFL6 cells, and in COS-1 cells, highest expression level is obtained in HeLa cells [Majerus 2003]; DNA sequence determination and analysis, transient expression of wild-type and mutants as FLAG-tagged enzymes in HeLa cells [Kokame 2002]; expression of wild-type and mutant enzymes in HEK 293 and COS-7 cells [Peyvandi 2006]; expressed in HEK-293 cells [McKinnon 2008, Starke 2007, Soejima 2006, Lam 2007]; expressed in HeLa cells [Tao 2006, Zhang 2011]; expressed in T-REx 293 cells [Gao 2006]; stable expression of His-tagged ADAMTS13 ancillary domains, ADAMTS13-DTCS, consisting of residues 287-685, in CHO Lec cells [Akiyama 2009a]; construction of ADAMTS13 epitope library [Moriki 2010]; expression of wild-type and mutant ADAMTS13s with a C-terminal Myc/His tag expressed in HEK-293 cells [Gardner 2009]; expression of wild-type ADAMTS13 with a C-terminal Myc/His tag in HEK293 cells, transient expression of His-tagged truncated DAMTS13 mutants MP-Dis and MP and point mutants in HEK-293T cells [de Groot 2009]; stable expression of His-tagged ADAMTS13 in HEK-293 cells [Raife 2009]; expression of wild-type and mutant ADAMTS13 in HEK-293 cells [Pos 2010]; stable expression in HEK-293 cells [McGrath 2010]; expression of ADAMTS-13 in HEK293 cells [Lancellotti 2010]; ADAMTS13 DNA and amino acid sequence determination and analysis of wild-type and mutant enzymes, genotyping and expression analysis in HEK-293 cells, overview [Palla 2009]; ADAMTS13 genotyping, overview [Lotta 2010]; expression of His-tagged ADAMTS13 [Vomund 2009]; gene ADMTS13 and mutant variant truncated after the spacer domain, MDTCS, expression in transgenic mice [Niiya 2009]; expression of FLAG-tagged ADAMTS13 in HEK-293 cells, co-expression with thrombospondin1 [Meng 2009]
Cloning in Homo sapiens: expression of structure-based mutants of ADAMTS13-MDTCS residues 75-685 fragment with a C-terminal tobacco etch virus proteinase cleavage site followed by tandem His-tag sequences in CHO Lec 3.2.8.1 cells. Transient expression of His-tagged mutant ADAMTS13-MDTCS domains using a cytomegalovirus promoter-driven expression vector in HeLa cells [Akiyama 2009b]; DNA and amino acid sequence determination and analysis, genotyping [Schettert 2010]; expression of ADAMTS13 in HEK-293 cells [Taniguchi 2010]; expressed in CHO cells [Yeh 2010]; expression in HEK-293 cell [Hershko 2012]
Purification in Homo sapiens: to homogeneity [Chung 2002]; recombinant tagged deletion mutants [Kokame 2003]; about 10000fold [Furlan 1996]; from commercial factor VIII/vWF concentrate [Fujikawa 2001]; Sephadex 26/10 gel filtration [Zanardelli 2006]; HiLoad Superdex 200 gel filtration [Soejima 2006]; recombinant His-tagged ADAMTS13 ancillary domains, ADAMTS13-DTCS, consisting of residues 287-685, from CHO Lec cells by nickel affinity and cation exchange chromatography [Akiyama 2009a]; recombinant wild-type and mutant ADAMTS13s with a C-terminal Myc/His tag expressed from HEK-293 cells by nickel affinity chromatography [Gardner 2009]; recombinant wild-type ADAMTS13 with a C-terminal Myc/His tag from HEK293 cells, and recombinant His-tagged truncated DAMTS13 mutants MP-Dis and MP by nickel affinity chromatography and gel filtration [de Groot 2009]; recombinant His-tagged ADAMTS13 from HEK-293 cells by anion exchange chromatography, Ni affinity chromatography, and gel filtration [Raife 2009]; recombinant wild-type and mutant ADAMTS13 from HEK-293 cells by nickel affinity chromatography [Pos 2010]; recombinant ADAMTS-13 from HEK293 cells by Zn2+-agarose affinity and anion exchange chromatography to homogeneity [Lancellotti 2010]; recombinant His-tagged ADAMTS13 by nickel affinity chromatography [Vomund 2009]; recombinant structure-based mutants of ADAMTS13-MDTCS residues 75-685 fragment with a C-terminal tobacco etch virus proteinase cleavage site followed by tandem His-tag sequences from CHO Lec 3.2.8.1 cells by nickel affinity chromatography and gel filtration [Akiyama 2009b]; A10-agarose column chromatography, HiTrap DEAE column chromatography, and Superdex 200 gel filtration [Hiura 2010]; Ni-NTA column chromatography [Yeh 2010]; Ni-NTA agarose column chromatography [Zhang 2011]
Application in Homo sapiens: medicine (VWF73, a region from D1596 to R1668 of von Willebrand factor, provides a minimal substrate for ADAMTS-13. VWF73 could be a powerful tool to establish clinical enzymatic assays. It may contribute to improve the prognosis and prevention of thrombotic thrombocytopenic purpurea) [Kokame 2003]; medicine (analysis of vWF protease and vWF multimeric distribution are valuable tools in making the distinction between bone marrow transplant-associated thrombotid microangiopathy and thrombotic thrombocytopenic pupura) [Arai 2001]; medicine (description of a simple procedure to analyse the kinetics of von Willebrand factor proteolysis that is suitable for routine diagnostic use) [Perutelli 2005a]; medicine (assay using recombinant or synthetic substrates (high-throughput methods) will contribute significantly to the accurate diagnosis of microangiopathies, ultimately leading to improved treatment of these diseases. These assays may also help clarify the role of ADAMTS13 in thrombotic disorders including disseminated intravascular coagulation, stroke, and myocardial infarction) [Miyata 2005]; medicine (in order to develop new strategies for improving the diagnosis and treatment of thrombotic thrombocytopenic purpura, this study systemically analyzed a series of ADAMTS13 mutant proteins to identify variant forms that are proteolytically active and yet resistant to suppression by inhibitory antibodies. A deficiency ofADAMTS13, due to mutations in the ADAMTS13 gene or the presence of antibodies that inhibit the activity of the protease,causes thrombotic thrombocytopenic purpura. Plasma therapy, the conventional therapy for TTP, may cause serious adverse reactions and is ineffective in some patients) [Zhou 2005]; medicine (ADAMTS-13 is deficient in congenital thrombotic thrombocytopenic purpura and inhibited in aquired thrombotic thrombocytopenic purpura. The availability of recombinant ADAMTS-13 raises the prospect of developing a recombinant substitution therapy to improve thrombotic thrombocytopenic purpura treatment and allows present diagnostic assays to be simplified) [Plaimauer 2004]; medicine (ADAMTS13 deficiency is linked to thrombotic thrombocytopenic purpura) [Starke 2007]; medicine (ADAMTS13 deficiency and the resultant increase in von Willebrand factor adhesion activity may be clinically significant for association with the severity of thrombocytopenia and clinical prognosis in sepsis, sickle cell disease, and and increased risk for stroke) [Dong 2007]
Application in Homo sapiens: medicine (levels of ADAMTS13 are lower and levels of Von Willebrand Factor are higher in young patients with cardiovascular disease compared to healthy individuals. Individuals with low levels of ADAMTS13 had five times more risk on cardiovascular disease than subjects with normal levels of ADAMTS13. The relationship is strongest in the subgroup of patients with coronary heart disease. This may be of importance for identifying individuals who are prone to have a cardiovascular event) [Bongers 2009]; diagnostics (role of ADAMTS 13 assays in diagnosis and prognosis of thrombotic thrombocytopenic purpura, TTP, overview) [Scully 2010]; drug development (inhibitory anti-ADAMTS 13 antibodies, measurement and clinical application, overview) [Scully 2010]; medicine (infusion of a high dose of recombinant human ADAMTS13 into a wild-type mouse immediately before reperfusion reduces infarct volume and improves functional outcome without producing cerebral hemorrhage. Thus, recombinant ADAMTS13 can be considered as a therapeutic agent for prevention and/or treatment of stroke. Recombinant ADAMTS13 does not enhance bleeding in a hemorrhagic stroke model) [Zhao 2009]; diagnostics (role for clinical testing of plasma ADAMTS13 activity and inhibitors in care of thrombotic thrombocytopenic purpura patients, overview) [Zheng 2010]; diagnostics (Potential role of ADAMTS13 as a diagnostic and prognostic marker of disseminated intravascular coagulopathy. ADAMTS13 and the activity of von Willebrand factor are also a marker for development of multiple organ dysfucntion in infectious and non-infectious systemic inflammatory response syndrome) [Claus 2010]; diagnostics (value of ADAMTS13 activity and inhibitor in the postmortem diagnosis of thrombotic thrombocytopenic purpura, overview) [Dwyre 2009]; medicine (correction of ADAMTS13 deficiency by in utero gene transfer of lentiviral vector encoding ADAMTS13 genes) [Niiya 2009]; diagnostics (ADAMTS-13 may serve as a diagnostic and prognostic marker of disseminated intravascular coagulation. Patients with a low activity of ADAMTS-13 have a poor survival rate compared to patients with a high activity of ADAMTS-13) [Hyun 2009]; medicine (ADAMTS13 deficiency leads to the fatal disorder thrombotic thrombocytopenic purpura. Cyclosporin A, an inhibitor of cyclophilin B, reduces the secretion of ADAMTS13 and leads to conformational changes in the protein resulting in diminished ADAMTS13 proteolytic activity. Cyclophilin B and ADAMTS13 show a direct, functional interaction) [Hershko 2012]
Application in Homo sapiens: medicine (exposure of ADAMTS13 to activated human neutrophils results in oxidation of residues Met249, Met331, and Met496 in important functional domains ofADAMTS13. ADAMTS13 treated with either neutrophil elastase or plasmin is inhibited to a lesser extent, especially in the presence of plasma.) [Wang 2015]; analysis (development of a 77-amino acid flow cytometry substrate to measure ADAMTS13 activity. Substrate is suitable for microsphere-cytometer based assays in the milieu of human blood plasma. It contains the partial A2-domain of von Willebrand factor (VWF amino acids 1594-1670) that is mutated to include a single primary amine at the N-terminus and free cysteines at the C-terminus. Substrate is bound to streptavidin-bearing microspheres with varyable polyethylene glycol spacer lengths. Recombinant ADAMTS13 activity can be quantified using substrates with all varyable polyethylene glycol repeat-lengths, but only a construct with the longer 77 PEG-unit can quantify proteolysis in blood plasma. Plasma ADAMTS13 down to 5% of normal levels can be detected within 30 min. Enzyme catalytic activity is tuned by varying buffer calcium, with lower divalent ion concentrations enhancing cleavage) [Gogia 2015]; medicine (increased plasma enzyme activity after 1 year entecavir treatment is associated with a higher seroconversion, and can be used surrogate of hepatitis B virus e antigen seroconversion in chronic hepatitis B patients during 5-year entecavir treatment) [Guo 2019]

References:
[Chung 2002] Chung, D.W.; Fujikawa, K. Processing of von Willebrand Factor by ADAMTS-13 (2002), Biochemistry, 41, 11065-11070.
[Plaimauer 2002] Plaimauer, B.; Zimmermann, K.; Volkel, D.; Antoine, G.; Kerschbaumer, R.; Jenab, P.; Furlan, M.; Gerritsen, H.; Lammle, B.; Schwarz, H.P.; Scheiflinger, F. Cloning, expression, and functional characterization of the von Willebrand factor-cleaving protease (ADAMTS13) (2002), Blood, 100, 3626-3632.
[Soejima 2003] Soejima, K.; Matsumoto, M.; Kokame, K.; Yagi, H.; Ishizashi, H.; Maeda, H.; Nozaki, C.; Miyata, T.; Fujimura, Y.; Nakagaki, T. ADAMTS-13 cysteine-rich/spacer domains are functionally essential for von Willebrand factor cleavage (2003), Blood, 102, 3232-3237.
[Kokame 2003] Kokame, K.; Matsumoto, M.; Fujimura, Y.; Miyata, T. VWF73, a region from D1596 to R1668 of von Willebrand factor, provides a minimal substrate for ADAMTS-13 (2003), Blood, 103, 607-612.
[Bowen 2003] Bowen, D.J.; Collins, P.W. An amino acid polymorphism in von Willebrand factor correlates with increased susceptibility to proteolysis by ADAMTS13 (2003), Blood, 103, 941-947.
[Furlan 1996] Furlan, M.; Robles, R.; Lamie, B. Partial purification and characterization of a protease from human plasma cleaving von Willebrand factor to fragments produced by in vivo proteolysis (1996), Blood, 87, 4223-4234.
[Fujikawa 2001] Fujikawa, K.; Suzuki, H.; McMullen, B.; Chung, D. Purification of human von Willebrand factor-cleaving protease and its identification as a new member of the metalloproteinase family (2001), Blood, 98, 1662-1666.
[Arai 2001] Arai, S.; Allan, C.; Streiff, M.; Hutchins, G.M.; Vogelsang, G.B.; Tsai, H.M. Von Willebrand factor-cleaving protease activity and proteolysis of von Willebrand factor in bone marrow transplant-associated thrombotic microangiopathy (2001), Hematol. J., 2, 292-299.
[Zheng 2001] Zheng, X.; Chung, D.; Takayama, T.K.; Majerus, E.M.; Sadler, J.E.; Fujikawa, K. Structure of von Willebrand factor-cleaving protease (ADAMTS13), a metalloprotease involved in thrombotic thrombocytopenic purpura (2001), J. Biol. Chem., 276, 41059-41063.
[Zheng 2003] Zheng, X.; Nishio, K.; Majerus, E.M.; Sadler, J.E. Cleavage of von Willebrand factor requires the spacer domain of the metalloprotease ADAMTS13 (2003), J. Biol. Chem., 278, 30136-30141.
[Majerus 2003] Majerus, E.M.; Zheng, X.; Tuley, E.A.; Sadler, J.E. Cleavage of the ADAMTS13 propeptide is not required for protease activity (2003), J. Biol. Chem., 278, 46643-46648.
[Kokame 2002] Kokame, K.; Matsumoto, M.; Soejima, K.; Yagi, H.; Ishizashi, H.; Funato, M.; Tamai, H.; Konno, M.; Kamide, K.; Kawano, Y.; Miyata, T.; Fujimura, Y. Mutations and common polymorphisms in ADAMTS13 gene responsible for von Willebrand factor-cleaving protease activity (2002), Proc. Natl. Acad. Sci. USA, 99, 11902-11907.
[Perutelli 2005a] Perutelli, P.; Amato, S.; Molinari, A.C. Cleavage of von Willebrand factor by ADAMTS-13 in vitro: effect of temperature and barium ions on the proteolysis kinetics (2005), Blood Coagul. Fibrinolysis, 16, 607-611.
[Miyata 2005] Miyata, T.; Kokame, K.; Banno, F. Measurement of ADAMTS13 activity and inhibitors (2005), Curr. Opin. Hematol., 12, 384-389.
[Peyvandi 2006] Peyvandi, F.; Lavoretano, S.; Palla, R.; Valsecchi, C.; Merati, G.; De Cristofaro, R.; Rossi, E.; Mannuccio Mannucci, P. Mechanisms of the interaction between two ADAMTS13 gene mutations leading to severe deficiency of enzymatic activity (2006), Hum. Mutat., 27, 330-336.
[Zhou 2005] Zhou, W.; Dong, L.; Ginsburg, D.; Bouhassira, E.E.; Tsai, H.M. Enzymatically active ADAMTS13 variants are not inhibited by anti-ADAMTS13 autoantibodies: a novel therapeutic strategy? (2005), J. Biol. Chem., 280, 39934-39941.
[Zanardelli 2006] Zanardelli, S.; Crawley, J.T.; Chion, C.K.; Lam, J.K.; Preston, R.J.; Lane, D.A. ADAMTS13 substrate recognition of von Willebrand factor A2 domain (2006), J. Biol. Chem., 281, 1555-1563.
[Plaimauer 2004] Plaimauer, B.; Scheiflinger, F. Expression and characterization of recombinant human ADAMTS-13 (2004), Semin. Hematol., 41, 24-33.
[McKinnon 2008] McKinnon, T.A.; Chion, A.C.; Millington, A.J.; Lane, D.A.; Laffan, M.A. N-linked glycosylation of VWF modulates its interaction with ADAMTS13 (2008), Blood, 111, 3042-3049.
[Starke 2007] Starke, R.; Machin, S.; Scully, M.; Purdy, G.; Mackie, I. The clinical utility of ADAMTS13 activity, antigen and autoantibody assays in thrombotic thrombocytopenic purpura (2007), Br. J. Haematol., 136, 649-655.
[Dong 2007] Dong, J.F. Structural and functional correlation of ADAMTS13 (2007), Curr. Opin. Hematol., 14, 270-276.
[Soejima 2006] Soejima, K.; Nakamura, H.; Hirashima, M.; Morikawa, W.; Nozaki, C.; Nakagaki, T. Analysis on the molecular species and concentration of circulating ADAMTS13 in blood (2006), J. Biochem., 139, 147-154.
[Tao 2006] Tao, Z.; Anthony, K.; Peng, Y.; Choi, H.; Nolasco, L.; Rice, L.; Moake, J.L.; Dong, J.F. Novel ADAMTS-13 mutations in an adult with delayed onset thrombotic thrombocytopenic purpura (2006), J. Thromb. Haemost., 4, 1931-1935.
[Lam 2007] Lam, J.K.; Chion, C.K.; Zanardelli, S.; Lane, D.A.; Crawley, J.T. Further characterization of ADAMTS-13 inactivation by thrombin (2007), J. Thromb. Haemost., 5, 1010-1018.
[Gao 2006] Gao, W.; Anderson, P.J.; Majerus, E.M.; Tuley, E.A.; Sadler, J.E. Exosite interactions contribute to tension-induced cleavage of von Willebrand factor by the antithrombotic ADAMTS13 metalloprotease (2006), Proc. Natl. Acad. Sci. USA, 103, 19099-19104.
[Bongers 2009] Bongers, T.N.; de Bruijne, E.L.; Dippel, D.W.; de Jong, A.J.; Deckers, J.W.; Poldermans, D.; de Maat, M.P.; Leebeek, F.W. Lower levels of ADAMTS13 are associated with cardiovascular disease in young patients (2009), Atherosclerosis, 207, 250-254.
[Akiyama 2009a] Akiyama, M.; Takeda, S.; Kokame, K.; Takagi, J.; Miyata, T. Production, crystallization and preliminary crystallographic analysis of an exosite-containing fragment of human von Willebrand factor-cleaving proteinase ADAMTS13 (2009), Acta Crystallogr. Sect. F, 65, 739-742.
[Moriki 2010] Moriki, T.; Maruyama, I.N.; Igari, A.; Ikeda, Y.; Murata, M. Identification of ADAMTS13 peptide sequences binding to von Willebrand factor (2010), Biochem. Biophys. Res. Commun., 391, 783-788.
[Scully 2010] Scully, M. Inhibitory anti-ADAMTS 13 antibodies: measurement and clinical application (2010), Blood Rev., 24, 11-16.
[Gardner 2009] Gardner, M.; Chion, C.; Groot, R.; Shah, A.; Crawley, J.; Lane, D. A functional calcium-binding site in the metalloprotease domain of ADAMTS13 (2009), Blood, 113, 1149-1157.
[de Groot 2009] de Groot, R.; Bardhan, A.; Ramroop, N.; Lane, D.A.; Crawley, J.T. Essential role of the disintegrin-like domain in ADAMTS13 function (2009), Blood, 113, 5609-5616.
[Raife 2009] Raife, T.J.; Cao, W.; Atkinson, B.S.; Bedell, B.; Montgomery, R.R.; Lentz, S.R.; Johnson, G.F.; Zheng, X.L. Leukocyte proteases cleave von Willebrand factor at or near the ADAMTS13 cleavage site (2009), Blood, 114, 1666-1674.
[Zhao 2009] Zhao, B.Q.; Chauhan, A.K.; Canault, M.; Patten, I.S.; Yang, J.J.; Dockal, M.; Scheiflinger, F.; Wagner, D.D. von Willebrand factor-cleaving protease ADAMTS13 reduces ischemic brain injury in experimental stroke (2009), Blood, 114, 3329-3334.
[Zheng 2010] Zheng, X. ADAMTS13 testing: Why bother? (2010), Blood, 115, 1475-1476.
[Pos 2010] Pos, W.; Crawley, J.T.; Fijnheer, R.; Voorberg, J.; Lane, D.A.; Luken, B.M. An autoantibody epitope comprising residues R660, Y661, and Y665 in the ADAMTS13 spacer domain identifies a binding site for the A2 domain of VWF (2010), Blood, 115, 1640-1649.
[McGrath 2010] McGrath, R.T.; McKinnon, T.A.; Byrne, B.; OKennedy, R.; Terraube, V.; McRae, E.; Preston, R.J.; Laffan, M.A.; ODonnell, J.S. Expression of terminal alpha2-6-linked sialic acid on von Willebrand factor specifically enhances proteolysis by ADAMTS13 (2010), Blood, 115, 2666-2673.
[Claus 2010] Claus, R.A.; Bockmeyer, C.L.; Sossdorf, M.; Loesche, W. The balance between von-Willebrand factor and its cleaving protease ADAMTS13: biomarker in systemic inflammation and development of organ failure? (2010), Curr. Mol. Med., 10, 236-248.
[Lancellotti 2010] Lancellotti, S.; De Filippis, V.; Pozzi, N.; Peyvandi, F.; Palla, R.; Rocca, B.; Rutella, S.; Pitocco, D.; Mannucci, P.M.; De Cristofaro, R. Formation of methionine sulfoxide by peroxynitrite at position 1606 of von Willebrand factor inhibits its cleavage by ADAMTS-13: a new prothrombotic mechanism in diseases associated with oxidative stress (2010), Free Radic. Biol. Med., 48, 446-456.
[Palla 2009] Palla, R.; Lavoretano, S.; Lombardi, R.; Garagiola, I.; Karimi, M.; Afrasiabi, A.; Ramzi, M.; De Cristofaro, R.; Peyvandi, F. The first deletion mutation in the TSP1-6 repeat domain of ADAMTS13 in a family with inherited thrombotic thrombocytopenic purpura (2009), Haematologica, 94, 289-293.
[Lotta 2010] Lotta, L.A.; Garagiola, I.; Palla, R.; Cairo, A.; Peyvandi, F. ADAMTS13 mutations and polymorphisms in congenital thrombotic thrombocytopenic purpura (2010), Hum. Mutat., 31, 11-19.
[Vomund 2009] Vomund, A.N.; Majerus, E.M. ADAMTS13 bound to endothelial cells exhibits enhanced cleavage of von Willebrand factor (2009), J. Biol. Chem., 284, 30925-30932.
[Dwyre 2009] Dwyre, D.M.; Dursteler, B.; Nashelsky, M.; Friedman, K.D.; Raife, T.J. Value of ADAMTS13 activity and inhibitor in the postmortem diagnosis of thrombotic thrombocytopenic purpura (2009), J. Clin. Apher., 24, 106-110.
[Niiya 2009] Niiya, M.; Endo, M.; Shang, D.; Zoltick, P.; Muvarak, N.; Cao, W.; Jin, S.; Skipwith, C.; Motto, D.; Flake, A.; Zheng, X. Correction of ADAMTS13 deficiency by in utero gene transfer of lentiviral vector encoding ADAMTS13 genes (2009), Mol. Ther., 17, 34-41.
[Meng 2009] Meng, H.; Zhang, X.; Blaivas, M.; Wang, M.M. Localization of blood proteins thrombospondin1 and ADAMTS13 to cerebral corpora amylacea (2009), Neuropathology, 29, 664-671.
[Akiyama 2009b] Akiyama, M.; Takeda, S.; Kokame, K.; Takagi, J.; Miyata, T. Crystal structures of the noncatalytic domains of ADAMTS13 reveal multiple discontinuous exosites for von Willebrand factor (2009), Proc. Natl. Acad. Sci. USA, 106, 19274-19279.
[Hyun 2009] Hyun, J.; Kim, H.K.; Kim, J.E.; Lim, M.G.; Jung, J.S.; Park, S.; Cho, H.I. Correlation between plasma activity of ADAMTS-13 and coagulopathy, and prognosis in disseminated intravascular coagulation (2009), Thromb. Res., 124, 75-79.
[Schettert 2010] Schettert, I.T.; Pereira, A.C.; Lopes, N.H.; Hueb, W.A.; Krieger, J.E. Association between ADAMTS13 polymorphisms and risk of cardiovascular events in chronic coronary disease (2010), Thromb. Res., 125, 61-66.
[Taniguchi 2010] Taniguchi, S.; Hashiguchi, T.; Ono, T.; Takenouchi, K.; Nakayama, K.; Kawano, T.; Kato, K.; Matsushita, R.; Nagatomo, M.; Nakamura, S.; Nakashima, T.; Maruyama, I. Association between reduced ADAMTS13 and diabetic nephropathy (2010), Thromb. Res., 125, e310-e316.
[Hiura 2010] Hiura, H.; Matsui, T.; Matsumoto, M.; Hori, Y.; Isonishi, A.; Kato, S.; Iwamoto, T.; Mori, T.; Fujimura, Y. Proteolytic fragmentation and sugar chains of plasma ADAMTS13 purified by a conformation-dependent monoclonal antibody (2010), J. Biochem., 148, 403-411.
[Yeh 2010] Yeh, H.C.; Zhou, Z.; Choi, H.; Tekeoglu, S.; May, W.; Wang, C.; Turner, N.; Scheiflinger, F.; Moake, J.L.; Dong, J.F. Disulfide bond reduction of von Willebrand factor by ADAMTS-13 (2010), J. Thromb. Haemost., 8, 2778-2788.
[Zhang 2011] Zhang, J.; Ma, Z.; Dong, N.; Liu, F.; Su, J.; Zhao, Y.; Shen, F.; Wang, A.; Ruan, C. A conformation-sensitive monoclonal antibody against the A2 domain of von Willebrand factor reduces its proteolysis by ADAMTS13 (2011), PLoS ONE, 6, e22157.
[Hershko 2012] Hershko, K.; Simhadri, V.L.; Blaisdell, A.; Hunt, R.C.; Newell, J.; Tseng, S.C.; Hershko, A.Y.; Choi, J.W.; Sauna, Z.E.; Wu, A.; Bram, R.J.; Komar, A.A.; Kimchi-Sarfaty, C. Cyclosporin A impairs the secretion and activity of ADAMTS13 (a disintegrin and metalloprotease with thrombospondin type 1 repeat) (2012), J. Biol. Chem., 287, 44361-44371.
[Wang 2015] Wang, Y.; Chen, J.; Ling, M.; Lopez, J.A.; Chung, D.W.; Fu, X. Hypochlorous acid generated by neutrophils inactivates ADAMTS13: an oxidative mechanism for regulating ADAMTS13 proteolytic activity during inflammation (2015), J. Biol. Chem., 290, 1422-1431.
[Gogia 2015] Gogia, S.; Lo, C.Y.; Neelamegham, S. Detection of plasma protease activity using microsphere-cytometry assays with E. coli derived substrates: VWF proteolysis by ADAMTS13 (2015), PLoS ONE, 10, e0126556.
[Guo 2019] Guo, R.; Xie, Y.; Yang, J.; Lu, H.; Ye, P.; Jin, L.; Lin, W. Increasing plasma ADAMTS13 activity is associated with HBeAg seroconversion in chronic hepatitis B patients during 5 years of entecavir treatment (2019), Sci. Rep., 9, 5916 .